MNXR207166: reaction in the MetaNetX namespace

Reaction: ATP-energy (MNXM1581367) + ADP (MNXM40333) + phosphate (MNXM9) = ATP (MNXM3) + H2O (WATER)
Not balanced or not checked.

The same reaction in each source database:
- VMH r1319: Water + ATP => ADP + hydrogenphosphate + HC02111
- VMH r1320: Water + ATP => ADP + hydrogenphosphate + HC02111
